# precorrin-3B synthase
EC 1.14.13.83
Class: Oxidoreductases > Acting on paired donors, with incorporation or reduction of molecular oxygen > With NADH or NADPH as one donor, and incorporation of one atom of oxygen into the other donor
Systematic name: precorrin-3A,NADH:oxygen oxidoreductase (20-hydroxylating)
Also called: precorrin-3X synthase; CobG

Reaction:
- precorrin-3A + NADH + H+ + O2 = precorrin-3B + NAD+ + H2O

Reactions in KEGG:
- Precorrin 3A + Oxygen + NADH + H+ <=> Precorrin 3B + NAD+ + H2O (R05217)

Substrates:
- precorrin 3A; NADH; H+; O2

Products:
- precorrin 3B; NAD+; H2O

Pathways:
- Porphyrin metabolism (map00860)
- Metabolic pathways (map01100)

Comment:
- An iron-sulfur protein. An oxygen atom from dioxygen is incorporated into the macrocycle at C-20. In the aerobic cobalamin biosythesis pathway, four enzymes are involved in the conversion of precorrin-3A to precorrin-6A. The first of the four steps is carried out by EC 1.14.13.83, precorrin-3B synthase (CobG), yielding precorrin-3B as the product. This is followed by three methylation reactions, which introduce a methyl group at C-17 (CobJ; EC 2.1.1.131), C-11 (CobM; EC 2.1.1.133) and C-1 (CobF; EC 2.1.1.152) of the macrocycle, giving rise to precorrin-4, precorrin-5 and precorrin-6A, respectively.

Orthologs:
- precorrin-3B synthase (cobG, K02229)

History:
- EC 1.14.13.83 created 2004

References:
- Debussche L et al. Biosynthesis of the corrin macrocycle of coenzyme B12 in Pseudomonas denitrificans. J Bacteriol 175:7430-40 (1993) PMID:8226690
- Scott AI et al. Biosynthesis of vitamin B12. Discovery of the enzymes for oxidative ring contraction and insertion of the fourth methyl group. FEBS Lett 331:105-8 (1993) PMID:8405386
- Warren MJ et al. The biosynthesis of adenosylcobalamin (vitamin B12). Nat Prod Rep 19:390-412 (2002) PMID:12195810
